YAF9 (SGD:S000005051)
GO-CAM causal activity model. Organism: Saccharomyces cerevisiae S288C.

Annotated activities:
- YAF9 acts in DNA repair [direct assay: PMID 16135807]
- YAF9 acts in chromatin remodeling [direct assay: PMID 14645854]
- YAF9 acts in subtelomeric heterochromatin formation [mutant phenotype: PMID 15485911]
- YAF9 has protein binding; input SWC4 [physical interaction: PMID 15302830]
Other statements:
- YAF9 (located in cytoplasm) [high throughput direct assay: PMID 14562095]
- YAF9 (located in nucleus) [high throughput direct assay: PMID 14562095]
- YAF9 (part of NuA4 histone acetyltransferase complex) [direct assay: PMID 15485911]
- YAF9 (part of Swr1 complex) [direct assay: PMID 14645854]